U5 snRNP protein, DIM1 family
KEGG ortholog K12859
Symbol: TXNL4A, DIB1

Pathways:
- Spliceosome (map03040)

Diseases:
- Burn-McKeown syndrome (H01839)

Functional classification:
- KEGG Orthology (KO) > Brite Hierarchies > Protein families: genetic information processing > Spliceosome
- Spliceosome > Complex B > U4/U6.U5 tri-snRNP components > U5 snRNP specific factors

Genes in model organisms:
- Homo sapiens (human): TXNL4A
- Mus musculus (house mouse): Txnl4a
- Drosophila melanogaster (fruit fly): Dim1
- Caenorhabditis elegans (nematode): dib-1
- Saccharomyces cerevisiae (budding yeast): DIB1
- Arabidopsis thaliana (thale cress): YLS8
- Rattus norvegicus (rat): Txnl4al1, Txnl4a
- Danio rerio (zebrafish): txnl4a
- Schizosaccharomyces pombe (fission yeast): dim1
- Oryza sativa japonica (Japanese rice): 4348949, P0431A02.2

Cross-references:
- COG: COG0526

References:
- Jin T et al. Identification of human dim1 as a peptidase with autocleavage activity. Chem Biol Drug Des 68:266-72 (2006) doi:10.1111/j.1747-0285.2006.00447.x
- Reuter K et al. Identification, characterization and crystal structure analysis of the human spliceosomal U5 snRNP-specific 15 kD protein. J Mol Biol 294:515-25 (1999) doi:10.1006/jmbi.1999.3258
